From Genes to Bioleaching: Unraveling Sulfur Metabolism in Acidithiobacillus Genus
From Genes to Bioleaching: Unraveling Sulfur Metabolism in Acidithiobacillus Genus. Ana Ibáñez, et al. Genes (Basel). 2023 Sep;14(9):1772. PMC10531304, F1

Model of sulfur oxidation metabolism in Acidithiobacillus species, involving both the periplasm and the cytoplasm, within a complex metabolic pathway that encompasses numerous enzymes and transporters. SDO, sulfur dioxygenase; TQO, thiosulfate quinone oxidoreductase; SQR, sulfide:quinone oxidoreductase; QH2, quinol pool; NDC, NADH dehydrogenase complex; HDR, HDR-like complex; SOR, sulfur oxygenase reductase; OM, outer membrane; CM: cytoplasmic membrane. Created by BioRender.com.
